Curated chemical-gene interactions, Comparative Toxicogenomics Database
Organism: Rodentia

The compound results in increased activity of protein:
- CASP3 (PMID 17982011)

Interactions in context:
- [CAV1 protein binds to CAV3 protein] promotes the reaction [the compound results in increased activity of CASP3 protein] (PMID 17982011)

Compound: Doxorubicin (MeSH D004317)
